MNXR195294: undecaprenyldiphospho-muramoylpentapeptide beta-N-acetylglucosaminyltransferase

Reaction: UDP (MNXM1102128) + N-Acetylmuramoyl-(N-acetylglucosamine)-(N-epsilon-dansylpentapeptide)-pyrophosphoryl (R,S)-alpha-dihydroheptaprenol (MNXM1137568) = UDP-N-acetyl-alpha-D-glucosamine (MNXM1104529) + N-Acetylmuramoyl-(N-epsilon-dansylpentapeptide)-pyrophosphoryl (R,S)-alpha-dihydroheptaprenol (MNXM1137569)
Not balanced or not checked.
Compounds:
- UDP (MNXM1102128; chebi:58223), C9H11N2O12P2, charge -3, SMILES O=C1C=CN([C@@H]2O[C@H](COP(=O)([O-])OP(=O)([O-])[O-])[C@@H](O)[C@H]2O)C(=O)N1
- N-Acetylmuramoyl-(N-acetylglucosamine)-(N-epsilon-dansylpentapeptide)-pyrophosphoryl (R,S)-alpha-dihydroheptaprenol (MNXM1137568; sabiorkM:32412)
- UDP-N-acetyl-alpha-D-glucosamine (MNXM1104529; chebi:57705), C17H25N3O17P2, charge -2, SMILES CC(=O)N[C@H]1[C@@H](OP(=O)([O-])OP(=O)([O-])OC[C@H]2O[C@@H](N3C=CC(=O)NC3=O)[C@H](O)[C@@H]2O)O[C@H](CO)[C@@H](O)[C@@H]1O
- N-Acetylmuramoyl-(N-epsilon-dansylpentapeptide)-pyrophosphoryl (R,S)-alpha-dihydroheptaprenol (MNXM1137569; sabiorkM:32413)
EC numbers: 2.4.1.227 (undecaprenyldiphospho-muramoylpentapeptide beta-N-acetylglucosaminyltransferase)

The same reaction in each source database:
- SABIO-RK 15934: UDP-N-acetyl-D-glucosamine + N-Acetylmuramoyl-(N-epsilon-dansylpentapeptide)-pyrophosphoryl (R,S)-alpha-dihydroheptaprenol = UDP + N-Acetylmuramoyl-(N-acetylglucosamine)-(N-epsilon-dansylpentapeptide)-pyrophosphoryl (R,S)-alpha-dihydroheptaprenol
